One of the main mechanotransduction pathways in VSM cell contractility is the RhoA/ROCK regulated integrin-actomyosin axis
Vascular Smooth Muscle Contractile Function Declines With Age in Skeletal Muscle Feed Arteries. John W. Seawright, et al. Front Physiol. 2018;9:856. PMC6079263, F6

One of the main mechanotransduction pathways in VSM cell contractility is the RhoA/ROCK regulated integrin-actomyosin axis. Mechanical signals (e.g., pressure, matrix stiffness) presented to VSM cells through integrins stimulate the activity of guanine nucleotide exchange factors (GEF) which in turn activate RhoA pathway, including ROCK which enhances actomyosin contractility. Consequently, actomyosin-induced contractility promotes VSM cell stiffening. This effect feeds back (dashed arrow) into changing cytoskeletal tension and integrin mechanosensing at the membrane level. Integrin α5β1 is known to be involved in regulating cellular and vessel contractility (). In young cells, actomyosin apparatus is strong and the VSM cell is able to properly regulate its stiffness and adhesion to the matrix in response to mechanical signals. In aging, however, the decrease in SMα-actin stress fiber formation and alteration of cell-matrix adhesions induces a reduced VSM cell contractility and deficient mechanosensing. We suggest that this dysregulation induces compensatory effects by up-regulating ROCK and SMγ-actin which increases cell stiffness without regaining contractile properties of the cell (see table inset).
